CLIC2
Organism: Homo sapiens
Identifier: O15247
Protein name: Chloride intracellular channel protein 2

Regulation collected from pathway and interaction resources:
1. STAT1 (Signal transducer and activator of transcription 1-alpha/beta) induces transcription of CLIC2 [DoRothEA-A, ENCODE-proximal, HOCOMOCO, JASPAR, ORegAnno, PAZAR, DoRothEA confidence A; PMID 22951020]
2. ZNF804A (Zinc finger protein 804A) represses transcription of CLIC2 [SIGNOR; PMID 23434502]

Intercellular roles and location: intracellular, ion channel, transmembrane, transporter